Organism: Sulfolobus acidocaldarius (strain ATCC 33909 / DSM 639 / JCM 8929 / NBRC 15157 / NCIMB 11770)

Member: tRNA-guanine(15) transglycosylase, gene tgtA (Saci_0659), UniProt Q4JAY6, EC 2.4.2.48
  guanosine(15) in tRNA + 7-cyano-7-carbaguanine = 7-cyano-7-carbaguanosine(15) in tRNA + guanine [RHEA:43164]
  Cofactors: Zn(2+)
  Evidence for the pathway: by sequence model

Pathway: archaeosine-tRNA biosynthesis (trna modification) in Sulfolobus acidocaldarius (strain ATCC 33909 / DSM 639 / JCM 8929 / NBRC 15157 / NCIMB 11770).
